Beta-alanine metabolism in Haemonchus contortus
Subsystem of Haecon_GEMv05, a genome-scale metabolic model of Haemonchus contortus. It holds 12 reactions and 13 genes.

- 3-amino-propanal + H2O + NADP+ → beta-alanine + 2 H+ + NADPH in the cytosol. MAR04079 (EC 1.2.1.3), encoded by V3C99_001141 or V3C99_001712 or V3C99_013685 or V3C99_013686.
- aspartate + H+ → beta-alanine + CO2 in the cytosol. L-aspartate 1-carboxy-lyase (beta-alanine-forming) (EC 4.1.1.11, 4.1.1.15), encoded by V3C99_002357. PMID 10411630, 12887686, 1516767, 2878977, 6387051, 6707648.
- 3-oxopropanoate + glutamate ⇌ AKG + beta-alanine in the mitochondria. beta-alanine:2-oxoglutarate aminotransferase (EC 2.6.1.55, 2.6.1.19), encoded by V3C99_008139. PMID 10447691, 23842, 3113494, 3132542, 4154214, 4719123, 7851425.
- 3-ureidopropionate + H+ + H2O → beta-alanine + CO2 + NH3 in the cytosol. 3-ureidopropanoate amidohydrolase (EC 3.5.1.6), encoded by V3C99_013517 or V3C99_013519. PMID 10542323, 15638804, 3678231.
- carnosine + H2O → beta-alanine + histidine in the cytosol. Nalpha-(beta-alanyl)-L-histidine hydrolase (EC 3.4.13.3, 3.4.13.20), encoded by V3C99_015651 or V3C99_017660. PMID 2334521, 4026801.
- 4-aminobutanal + H2O + NAD+ → 4-aminobutyrate + 2 H+ + NADH in the mitochondria. 4-aminobutanal:NAD+ 1-oxidoreductase (EC 1.2.1.3, 1.2.1.19), encoded by V3C99_001141 or V3C99_001712 or V3C99_013685 or V3C99_013686. PMID 2925663, 8155713, 8269919, 8786138, 9417993.
- acrylyl-CoA + H2O ⇌ 3-hydroxypropionyl-CoA in the mitochondria. 3-Hydroxypropionyl-CoA hydro-lyase (EC 4.2.1.17), encoded by V3C99_004001. PMID 10671535.
- H2O + O2 + spermidine → 1,3-diaminopropane + 4-aminobutanal + H2O2 in the cytosol. spermidine:(acceptor) oxidoreductase, no gene assigned.
- 4-aminobutanal + H2O + NAD+ → 4-aminobutyrate + 2 H+ + NADH in the cytosol. 4-aminobutanal:NAD+ 1-oxidoreductase (EC 1.2.1.19), encoded by V3C99_001141.
- 3-amino-propanal + H2O + NAD+ → beta-alanine + 2 H+ + NADH in the cytosol. MAR07993 (EC 1.2.1.3), encoded by V3C99_001141 or V3C99_001712 or V3C99_013685 or V3C99_013686.
- H2O + 3-hydroxypropionyl-CoA → CoA + H+ + hydracrylate in the cytosol. 3-Hydroxyisobutyryl-Coenzyme A Hydrolase (EC 3.1.2.4), encoded by V3C99_000787. PMID 8824301.
- H2O + NAD+ + 3-amino-propanal → beta-alanine + 2 H+ + NADH in the mitochondria. Beta-Aminopropion Aldehyde:NAD+ Oxidoreductase, Mitochondrial (EC 1.5.1.12), encoded by V3C99_012772 or V3C99_013685 or V3C99_013686.

Genes: V3C99_001141, V3C99_001712, V3C99_013685, V3C99_013686, V3C99_002357, V3C99_008139, V3C99_013517, V3C99_013519, V3C99_015651, V3C99_017660, V3C99_004001, V3C99_000787, V3C99_012772